Beta-endorphin (POMC, UniProt P01203)

Organism: Camelus dromedarius

Reactions it takes part in
Pro-opiomelanocortin => Beta-endorphin; catalysed by Neuroendocrine convertase 2